OPRL1 (Homo sapiens): relations recorded in PhosphoSitePlus

OPRL1 has its phosphorylation controlled by GRK2 [PMID 23086955, 30914485, 35504962]; GRK3 [PMID 23086955, 30914485, 35504962].